Protein: TMOD1 (tropomodulin 1)
Species: Homo sapiens
Database: PhosphoSitePlus regulatory sites
Protein type: Cell development/differentiation; Contractile; Cytoskeletal; Motility/polarity/chemotaxis
UniProt: P28289

Modified sites with a known effect (1):
- T54 phosphorylation: GLRQKDQtTKAPTGP | domain Tropomodulin | process: cytoskeletal reorganization | note: involved in TMOD1 function in actin capping | PMID 19137675
